Reaction: 2-Acyl-sn-glycero-3-phosphoglycerol (n-C16:1) (MNXM3453) [side 1] = 2-Acyl-sn-glycero-3-phosphoglycerol (n-C16:1) (MNXM3453) [side 2]
Mass and charge balanced. Transport between compartments.
Compounds:
- 2-Acyl-sn-glycero-3-phosphoglycerol (n-C16:1) (MNXM3453; biggM:2agpg161)

The same reaction in each source database:
- BiGG: 2-Acyl-sn-glycero-3-phosphoglycerol (n-C16:1) [cytosol] = 2-Acyl-sn-glycero-3-phosphoglycerol (n-C16:1) [periplasm]

Names: 2-Acyl-sn-glycero-3-phosphoglycerol (n-C16:1) transporter via facilitated diffusion (periplasm)

Source identifiers: BiGG 2AGPG161tipp
MetaNetX MNXR94768
